MNXR159119: Lecithin-Cholesterol Acyltransferase, Formation of 1-Octadeca-Trienoylglycerophosphocholine (Delta 6, 9, 12)

Reaction: Cholesterol ester (from FULLR2) (MNXM10930) + 1-Octadeca-Trienoylglycerophosphocholine, Sn1-Lpc (18:3, Delta 6, 9, 12) (MNXM744811) = cholesterol (MNXM726122) + phosphatidylcholine(1+) (MNXM726687)
Not balanced or not checked.
Compounds:
- Cholesterol ester (from FULLR2) (MNXM10930; biggM:xolest2_hs), C28H45O2*, charge 0, SMILES [*]C(=O)O[C@H]1CC[C@@]2(C)C(=CC[C@H]3[C@@H]4CC[C@H]([C@H](C)CCCC(C)C)[C@@]4(C)CC[C@@H]32)C1
- 1-Octadeca-Trienoylglycerophosphocholine, Sn1-Lpc (18:3, Delta 6, 9, 12) (MNXM744811; biggM:pcholn1836_hs), C26H49NO7P, charge 1, SMILES CCCCC/C=C/C/C=C/C/C=C/CCCCC(=O)OC[C@@H](O)COP(=O)(O)OCC[N+](C)(C)C
- cholesterol (MNXM726122; chebi:16113), C27H46O, charge 0, SMILES CC(C)CCC[C@@H](C)[C@H]1CC[C@H]2[C@@H]3CC=C4C[C@@H](O)CC[C@]4(C)[C@H]3CC[C@]12C
- phosphatidylcholine(1+) (MNXM726687; chebi:49183), C10H19NO8P*2, charge 1, SMILES [*]C(=O)OCC(COP(=O)(O)OCC[N+](C)(C)C)OC([*])=O

The same reaction in each source database:
- BiGG LCAT31e (Lecithin-Cholesterol Acyltransferase, Formation of 1-Octadeca-Trienoylglycerophosphocholine (Delta 6, 9, 12)): Cholesterol ester (from FULLR2) + 1-Octadeca-Trienoylglycerophosphocholine, Sn1-Lpc (18:3, Delta 6, 9, 12) = Chsterol c + Phosphatidylcholine (homo sapiens)
